MIR378B (Homo sapiens): relations recorded in Comparative Toxicogenomics Database

MIR378B is affected by decabromodiphenyl ether [PMID 34166751]; hydrogen peroxide [PMID 26339600]; paracetamol [PMID 25092309, 27397436]; paraquat [PMID 25314302].